# Lcp1 (lymphocyte cytosolic protein 1)

Organism: Mus musculus
Source: PhosphoSitePlus regulatory sites

Modified sites with a known effect (3):
- S5 phosphorylation: ___MARGsVSDEEMM | process: endocytosis, induced; cytoskeletal reorganization | PMID 30248139; 33858961; 37138794
- S7 phosphorylation: _MARGSVsDEEMMEL | process: cytoskeletal reorganization | note: sealing ring formation (nascent sealing zone) in osteoclasts, bone resorption | PMID 30248139
- T89 phosphorylation: KSTEVAKtFRKAINK | function: intracellular localization | process: cell motility, induced; cytoskeletal reorganization | note: lamellipodial formation | PMID 27465533

Protein type: Actin-binding; Motility/polarity/chemotaxis
UniProt: Q61233
